Anti-fibrosis mechanisms of H2S
Elucidating the Molecular Pathways and Therapeutic Interventions of Gaseous Mediators in the Context of Fibrosis. Aohan Li, et al. Antioxidants (Basel). 2024 May;13(5). PMC11117599, F3

The anti-fibrosis mechanisms of H2S. H2S can efficaciously decelerate the progression of fibrosis by modulating key signaling pathways, including NF-κB, TGF-β, IL-4/STAT6, and by attenuating ROS production via the up-regulation of Nrf2

Text mining of the figure suggests these Homo sapiens genes: SMAD3, SMAD2, STAT6, SMAD4
